NPS 2143
Type: synthetic organic

Targets:
- CaS receptor [CASR] (allosteric modulator, negative; pIC50 7.1-7.4; human; PMID 15686947, 11561095)
- CaS receptor [CASR] (allosteric modulator, negative; pKB 6.2-6.7; human; PMID 22210744, 27002221, 23372019)
- GPRC6 [Gprc6a] (allosteric modulator, negative; pIC50 5.0; mouse; PMID 19836834)
- mGlu5 receptor [Grm5] (allosteric modulator, positive; pKB 5.1; rat; PMID 29514854)